3-Sulfino-L-alanine 4-carboxy-lyase
KEGG reaction R00863

[Equation]
3-Sulfino-L-alanine <=> L-Alanine + Sulfur dioxide

[Compounds]
- L-Alanine (C00041, C3H7NO2)
- 3-Sulfino-L-alanine (C00606, C3H7NO4S)
- Sulfur dioxide (C09306, SO2)

[Substrate-product pairs]
- L-Alanine / 3-Sulfino-L-alanine (RC00399)
- 3-Sulfino-L-alanine / Sulfur dioxide (RC00400)

[Pathways]
- Cysteine and methionine metabolism (map00270)
- Metabolic pathways (map01100)

[Enzymes]
- aspartate 4-decarboxylase (EC 4.1.1.12)

[Orthologs]
- aspartate 4-decarboxylase (asdA, K09758)

[Cross-references]
- RHEA: 28281
